Relations of Homo sapiens C3 in Comparative Toxicogenomics Database, through Pathway Commons
Gene-to-gene relations here were derived automatically, often by joining two papers through a shared chemical. They need not mean that one gene acts on the other.

C3 controls expression of ACTA2; FN1; IL1B; IL6; TGFB1; TNF.
C3 has its expression controlled by AHR [PMID 21127131, 22553215]; CD55 [PMID 22553215]; CYP1A1 [PMID 22553215]; IL1B; NOG [PMID 27188386]; TGFB1 [PMID 30165855].
C3 has its state changed by ABCB1 [PMID 23896426, 25728017]; ABCG2 [PMID 23896426, 37660740]; ALAD [PMID 16341691, 19515364, 20510440, 23896426, 30025905, 30081045]; ALDH2 [PMID 23896426, 28212632]; AQP7 [PMID 11972053, 32406909]; AQP9 [PMID 11972053, 19341753, 32406909]; ARSB [PMID 18434646, 29794138]; AS3MT [PMID 28537708, 32406909]; ATOX1 [PMID 23896426, 32278528]; ATP7A [PMID 11350187, 14985339, 15467011, 15923132, 21336677, 23345593 and 5 more]; ATP7B [PMID 16549536, 23896426, 24368744, 24522273, 32278528]; BACH1 [PMID 23896426, 36096218]; CA1 [PMID 23720494, 23896426]; CLDN3 [PMID 23053666, 23896426]; CLDN4 [PMID 23053666, 23896426]; CTSL [PMID 23968587, 32406909]; CXCL8 [PMID 25435355, 28238931]; CYP1A1 [PMID 22086975, 31048001]; CYP1A2 [PMID 22086975, 31048001]; EGF [PMID 1502195, 23896426]; ESR1 [PMID 23896426, 31689473]; GCLC [PMID 23896426]; GCLM [PMID 23896426, 25728017]; GSTO1 [PMID 16930657, 32406909]; GSTT1 [PMID 23896426, 25728017].
C3 has its state changed by HECTD4 [PMID 23896426, 28212632]; HSPA1A [PMID 25435355, 31730894]; HSPA1B [PMID 16513158, 23896426]; IFNA1 [PMID 16005709, 23896426]; IFNA13 [PMID 16005709, 23896426]; IFNG [PMID 19306086, 23896426]; IL1A [PMID 1502195, 9278552, 23896426]; IL1B [PMID 1502195, 23896426]; IL6 [PMID 16513158, 20471814, 21333594, 23896426]; LEP [PMID 10965932, 23896426]; MCOLN1 [PMID 20864526, 23896426]; MIR182 [PMID 22045813, 23896426]; MIR183 [PMID 22045813, 23896426]; MIR96 [PMID 22045813, 23896426]; MT1A [PMID 22995156, 23896426]; MT2A [PMID 20303360, 21328412, 22005883, 23896426]; MTHFR [PMID 23896426, 24583748]; MYL2 [PMID 23896426, 28212632]; NBDY [PMID 23720494, 23896426]; NGB [PMID 19154338, 23896426]; PNP [PMID 12928150, 19248796, 32406909]; PPCDC [PMID 23720494, 23896426]; PSEN1 [PMID 21239495, 23896426]; SCO1 [PMID 21563821, 23896426]; SCO2 [PMID 21563821, 23345593, 23896426].
C3 has its state changed by SELENBP1 [PMID 23720494, 23896426]; SLC11A2 [PMID 12388109, 19306086, 22562489, 23896426, 25483413, 28904291]; SLC30A1 [PMID 18615482, 23896426]; SLC30A2 [PMID 17065149, 17126599, 17349999, 19494234, 19496757, 23896426]; SLC30A3 [PMID 17349999, 23896426]; SLC30A5 [PMID 17234632, 23896426]; SLC30A8 [PMID 16984975, 23896426]; SLC31A1 [PMID 23896426, 25594011, 32278528]; SLC31A2 [PMID 23896426, 24522273]; SLC39A1 [PMID 11301334, 12888280, 14525987, 15322118, 17126599, 23896426 and 1 more]; SLC39A14 [PMID 23896426, 28904291]; SLC39A4 [PMID 12801924, 14709598, 15322118, 17126599, 17202136, 23896426]; SLC39A6 [PMID 12839489, 17126599, 18272141, 23896426]; SLC39A8 [PMID 18390834, 22345571, 23896426, 26102734, 34822840]; SLC47A1 [PMID 23896426, 27871888]; SLC47A2 [PMID 23896426, 27871888]; SLC4A7 [PMID 17687451, 23896426]; SLC8A1 [PMID 10329968, 23896426]; SLCO1B1 [PMID 16479312, 32406909]; SMIM1 [PMID 23720494, 23896426]; STIM1 [PMID 23896426, 24953315]; TNF [PMID 7532385, 16513158, 19306086, 22345571, 23896426]; TRPC1 [PMID 23896426, 24953315]; TRPM7 [PMID 23896426, 30770447, 32080757]; TRPV5 [PMID 23896426, 23968883].
C3 has its state changed by TRPV6 [PMID 21146870, 23896426, 23968883]; VDR [PMID 19515364, 20692022, 23433214, 23896426].
C3 is affected by (+)-catechin [PMID 24763279]; 1-Hydroxypyrene [PMID 22989670]; 1-chloro-2,4-dinitrobenzene [PMID 29267982]; 1-naphthyl isothiocyanate [PMID 27344345]; 17alpha-ethynylestradiol [PMID 27344345]; 17beta-estradiol [PMID 10960470, 11086226, 12370124, 12466272, 15289156, 15456929 and 15 more]; 2,3,7,8-tetrachlorodibenzodioxine [PMID 14728982, 19619570]; 3,4-dichloroaniline [PMID 24172598]; 3-methylcholanthrene [PMID 16257430, 29554273]; 4,4'-sulfonyldiphenol [PMID 31601247]; 9-phenanthrol [PMID 22989670]; Arsenic Trioxide [PMID 29633893]; Copper; Gold [PMID 28433809]; Mercury [PMID 22030286]; N-Acetyl-S-(1,2-dichlorovinyl)-cysteine [PMID 16844155]; Resveratrol [PMID 25888808]; Zinc deficiency; aflatoxin B1 [PMID 27153756]; all-trans-retinoic acid [PMID 33167477]; aristolochic acid A [PMID 31048001, 33212167]; arsenite(3-) [PMID 31646340, 32406909]; benzo[a]pyrene [PMID 19770486, 20127859, 25435355, 27901495, 35870112]; bis(2-chloroethyl) sulfide [PMID 15953574]; bisphenol A [PMID 25181051, 30903817].
C3 is affected by butyric acid [PMID 34581912]; cadmium atom [PMID 21120746, 31646340]; capecitabine [PMID 36183961]; chlorpromazine [PMID 27344345]; chondroitin sulfate [PMID 18434646]; cisplatin [PMID 21791302, 27392435]; cobalt dichloride [PMID 22079246]; crocidolite asbestos [PMID 29553831]; cyclosporin A [PMID 20106945, 25562108, 27989131]; danazol [PMID 4014294]; diuron [PMID 24172598]; dorsomorphin [PMID 27188386]; doxorubicin [PMID 29803840]; entinostat [PMID 26272509, 27188386]; fenvalerate [PMID 21557984]; folic acid [PMID 22975265, 24657277]; fulvestrant [PMID 31646340]; genistein [PMID 11331651, 15289156, 16985261, 20381596, 20884965]; glycidyl methacrylate [PMID 36641056]; gold molecular entity [PMID 34973136]; heparin [PMID 7948777, 10568115]; hydrogen peroxide [PMID 32949572]; ibuprofen [PMID 17070997]; isoprenaline [PMID 24286936]; isotretinoin [PMID 20436886].
C3 is affected by ivermectin [PMID 32959892]; lead(0); methotrexate [PMID 17400583, 24657277]; methyltestosterone [PMID 27344345]; nickel atom [PMID 25583101]; nitroglycerin [PMID 10884648]; olanzapine [PMID 25821032]; panobinostat [PMID 21791302]; paracetamol [PMID 27761495, 33387578]; perfluorooctanoic acid [PMID 26879310]; phenobarbital [PMID 19159669]; poly(ethylene imine) [PMID 28433809]; poly(styrene) [PMID 19428933]; potassium chromate [PMID 22714537]; propofol [PMID 15983144]; rofecoxib [PMID 17070997]; silicon dioxide [PMID 25895662]; sodium arsenite [PMID 28589171]; sulforaphane [PMID 26833863, 31838189]; thalidomide [PMID 2985516]; triclosan [PMID 22062131, 30510588]; triglyceride [PMID 15983144]; troglitazone [PMID 25572481]; valproic acid [PMID 25979313, 29154799, 29427782, 34779009]; zinc dichloride [PMID 19428942].
C3 is affected by zoledronic acid [PMID 24714768].
C3 is in a complex with G3BP1.